Lipa mouse PMID:21289032
Organism: Mus musculus
Type: Gene Ontology causal activity model
Gene products: Lipa, Npc1, Npc2

Activities:
1. activity of Npc2 [PMID 21289032]
   is causally upstream of or within cholesterol storage [PMID 21289032]
2. activity of Npc2 [PMID 21289032]
   is causally upstream of or within sterol metabolic process [PMID 21289032]
3. activity of Npc1 [PMID 21289032]
   is causally upstream of or within sterol metabolic process [PMID 21289032]
4. activity of Lipa [PMID 21289032]
   is causally upstream of or within sterol metabolic process [PMID 21289032]
5. activity of Npc1 [PMID 21289032]
   is causally upstream of or within sterol transport [PMID 21289032]
6. activity of Npc2 [PMID 21289032]
   is causally upstream of or within sterol transport [PMID 21289032]
7. activity of Lipa [PMID 21289032]
   occurs in: lysosome [PMID 21289032]
8. activity of Npc1 [PMID 21289032]
   occurs in: lysosome [PMID 21289032]
9. activity of Npc2 [PMID 21289032]
   occurs in: lysosome [PMID 21289032]
10. activity of Npc1 [PMID 21289032]
   is causally upstream of or within gene expression [PMID 21289032]
11. activity of Npc2 [PMID 21289032]
   is causally upstream of or within gene expression [PMID 21289032]
12. activity of Npc1 [PMID 21289032]
   is causally upstream of or within liver development [PMID 21289032]